Rpl12: innate immunity interactions
Curated in InnateDB. Organism: Mus musculus.

Eed physically associates with Rpl12 (physical association). coimmunoprecipitation, stem cell, embryo, PMID 24457600